Organism: Flavobacterium johnsoniae (strain ATCC 17061 / DSM 2064 / JCM 8514 / BCRC 14874 / CCUG 350202 / NBRC 14942 / NCIMB 11054 / UW101) (Cytophaga johnsonae)

Sub-pathway: heme A from heme O
Step 1 of 1: Heme A synthase, gene ctaA (Fjoh_4907), UniProt A5FA69, EC 1.17.99.9
  Fe(II)-heme o + 2 A + H2O => Fe(II)-heme a + 2 AH2 [RHEA:63388]
  Cofactors: heme b
  Location: Cell membrane; Multi-pass membrane protein
  Evidence for the pathway: by sequence model

Pathway: heme A biosynthesis (porphyrin-containing compound metabolism) in Flavobacterium johnsoniae (strain ATCC 17061 / DSM 2064 / JCM 8514 / BCRC 14874 / CCUG 350202 / NBRC 14942 / NCIMB 11054 / UW101) (Cytophaga johnsonae).
